Pathway figure: Opposing transcriptional programs ensure cholesterol homeostasis in macrophages
Paper: Reprogramming cholesterol metabolism in macrophages and its role in host defense against cholesterol-dependent cytolysins. Min-Sub Lee, et al. Cell Mol Immunol. 2022 Mar;19(3):327-336. PMC8891295, F1
Candidate Homo sapiens genes, from OCR of the figure and alias matching: ABCG1, ABCA1, LDLR
Candidate Mus musculus genes, from OCR of the figure and alias matching: Abcg1, Abca1, Ldlr

Caption: Cholesterol homeostasis is transcriptionally regulated by liver X receptors (LXRα and β) and sterol regulatory element binding transcription factor 2 (SREBP2) signaling. Excess cholesterol accumulation in cells activates LXRs, leading to increased cholesterol efflux and reduced cholesterol import. Activating the SREBP2 transcriptional pathway increases de novo cholesterol biosynthesis and increases cholesterol import
